Organism: Mus musculus

Ligands in cell-cell communication lists:
1. Itpr3 (Inositol 1,4,5-trisphosphate-gated calcium channel ITPR3): listed by Cain 2020

Receptor: ITPR3RC